Reactions and enzymes of one metabolic pathway
- glutamate-cysteine ligase (EC 6.3.2.2) [Homo sapiens GCLC; Mus musculus Gclc; Saccharomyces cerevisiae S288C GSH1; Escherichia coli K-12 ybdK, gshA; Arabidopsis thaliana GSH1]: ATP + L-glutamate + L-cysteine = ADP + phosphate + gamma-L-glutamyl-L-cysteine
   note: natural substrates
   ids: KEGG R00894; MetaCyc GLUTCYSLIG-RXN; SABIO-RK 1217; BRENDA BR112
- homoglutathione synthase (EC 6.3.2.23); glutathione synthase (EC 6.3.2.3) [Homo sapiens GSS; Mus musculus Gss; Saccharomyces cerevisiae S288C GSH2; Escherichia coli K-12 gshB; Arabidopsis thaliana GSH2]: ATP + gamma-L-glutamyl-L-cysteine + beta-alanine = ADP + phosphate + gamma-L-glutamyl-L-cysteinyl-beta-alanine
   note: natural substrates
   ids: KEGG R02741; MetaCyc HOMOGLUTATHIONE-SYNTHASE-RXN; BRENDA BR48380
Gene names in square brackets are Swiss-Prot proteins with that EC number.

Pathway: homoglutathione biosynthesis (MetaCyc pathway; reactions matched in BKMS-react)